MNXR135888: Lysophospholipase L2 (2-acylglycerophosphoglycerol, n-C16:0)

Reaction: hexadecanoate + sn-glycero-3-phospho-(1'-rac-glycerol) = 2-Acyl-sn-glycero-3-phosphoglycerol hexadecanoyl + H2O
Not balanced or not checked.
Compounds:
- hexadecanoate (MNXM108; chebi:7896), C16H31O2, charge -1, SMILES CCCCCCCCCCCCCCCC(=O)[O-]
- sn-glycero-3-phospho-(1'-rac-glycerol) (MNXM1106891; chebi:84515), C6H14O8P, charge -1, SMILES O=P([O-])(OCC(O)CO)OC[C@H](O)CO
- 2-Acyl-sn-glycero-3-phosphoglycerol hexadecanoyl (MNXM146342; seedM:cpd15346)
- H2O (WATER; mnx:WATER), H2O, charge 0, SMILES [H]O[H]
EC numbers: 3.1.1.5 (lysophospholipase)

The same reaction in each source database:
- ModelSEED rxn08848 (Lysophospholipase L2 (2-acylglycerophosphoglycerol, n-C16:0); LPLIPAL2G160): H2O + 2-Acyl-sn-glycero-3-phosphoglycerol hexadecanoyl = H+ + Palmitate + Glycerophosphoglycerol
